# Il17b
Organism: Mus musculus
Protein name: Interleukin-17B

Receptors in cell-cell communication lists:
Il17rb (Interleukin-17 receptor B): listed by Baccin 2020, Cain 2020, CellChatDB v2, CellTalkDB, ConnectomeDB2025, LIANA mouse consensus, NicheNet v1, OmniPath ligrecextra, Skelly 2018, Yuzwa 2016; IL17 signalling; secreted signaling; KEGG: mmu04060; inferred from the human pair; stimulation; Interleukin; secreted ligand; curators' verdict: not expressed; PMID 10749887, 28704706, 24011563, 11058597
Il17ra (Interleukin-17 receptor A): listed by OmniPath ligrecextra; stimulation